(E,E)-piperate + ATP + H(+) = (E,E)-piperoyl-AMP + diphosphate
Rhea reaction RHEA:73575

Left side:
- (E,E)-piperate: CHEBI:192831; formula C12H9O4, charge -1; SMILES O=C([O-])/C=C/C=C/c1ccc2c(c1)OCO2
- ATP [ATP(4−)]: CHEBI:30616; formula C10H12N5O13P3, charge -4; SMILES Nc1ncnc2c1ncn2[C@@H]1O[C@H](COP(=O)([O-])OP(=O)([O-])OP(=O)([O-])[O-])[C@@H](O)[C@H]1O
- H(+) [hydron]: CHEBI:15378; formula H, charge 1; SMILES [H+]
Right side:
- (E,E)-piperoyl-AMP [(E,E)-piperoyl-AMP(1−)]: CHEBI:192833; formula C22H21N5O10P, charge -1; SMILES Nc1ncnc2c1ncn2[C@@H]1O[C@H](COP(=O)([O-])OC(=O)/C=C/C=C/c2ccc3c(c2)OCO3)[C@@H](O)[C@H]1O
- diphosphate [diphosphate(3−)]: CHEBI:33019; formula HO7P2, charge -3; SMILES O=P([O-])([O-])OP(=O)([O-])O
Reaction SMILES (left to right): O=C([O-])/C=C/C=C/C1=CC2=C(C=C1)OCO2.NC1=NC=NC2=C1N=CN2[C@@H]1O[C@H](COP(=O)([O-])OP(=O)([O-])OP(=O)([O-])[O-])[C@@H](O)[C@H]1O.[H+]>>NC1=NC=NC2=C1N=CN2[C@@H]1O[C@H](COP(=O)([O-])OC(=O)/C=C/C=C/C2=CC=C3OCOC3=C2)[C@@H](O)[C@H]1O.O=P([O-])([O-])OP(=O)([O-])O
Status: approved, chemically balanced.
Comment: RHEA:73575 part of RHEA:73571
Specific form of: a carboxylate + ATP + H(+) = an acyl-AMP + diphosphate (RHEA:56896)

Enzymes curated in Swiss-Prot (1 proteins, 1 organisms):
- Piper nigrum (Black pepper): Piperic acid--CoA ligase (A0A6B9HER0; physiological direction left-to-right; experimental; PMID:31837062)

Literature: PMID:31837062
